Reaction: 2 PMF [side 1] + a ubiquinone [side 2] + 2 a reduced c-type cytochrome [side 1] = 2 PMF [side 2] + 2 an oxidized c-type cytochrome [side 1] + a ubiquinol [side 2]
Not balanced or not checked. Transport between compartments.
Compounds:
- PMF (MNXM01; mnx:PMF), H, charge 1, SMILES [H+]
- a ubiquinone (MNXM731778; metacycM:Ubiquinones), C14H17O4*, charge 0, SMILES [*]C/C(C)=C/CC1=C(C)C(=O)C(OC)=C(OC)C1=O
- a reduced c-type cytochrome (MNXM731959; metacycM:Cytochromes-C-Reduced), C34H32FeN4O4S2*2, charge -2, SMILES [*]SC(C)C1=C(C)C2=CC3=C(C(C)S[*])C(C)=C4C=C5C(C)=C(CCC(=O)[O-])C6=[N+]5[Fe-2]5(N7C(=CC1=[N+]25)C(C)=C(CCC(=O)[O-])C7=C6)N43
- an oxidized c-type cytochrome (MNXM230; metacycM:Cytochromes-C-Oxidized), C34H32FeN4O4S2*2, charge -1, SMILES [*]SC(C)C1=C(C)C2=CC3=C(C(C)S[*])C(C)=C4C=C5C(C)=C(CCC(=O)[O-])C6=[N+]5[Fe-]5(N7C(=CC1=[N+]25)C(C)=C(CCC(=O)[O-])C7=C6)N43
- a ubiquinol (MNXM732273; metacycM:Ubiquinols), C14H19O4*, charge 0, SMILES [*]C/C(C)=C/CC1=C(C)C(O)=C(OC)C(OC)=C1O

The same reaction in each source database:
- MetaCyc: a ubiquinol [inside] + 2 an oxidized c-type cytochrome [outside] + 2 H+ [inside] => a ubiquinone [inside] + 2 a reduced c-type cytochrome [outside] + 4 H+ [outside]

Names: Q-cycle (mitochondria); quinol--cytochrome-c reductase
EC numbers: 7.1.1.8 (quinol--cytochrome-c reductase)
Source identifiers: MetaCyc 1.10.2.2-RXN
MetaNetX MNXR139901
